A KEGG ortholog group

The ortholog described above: aromatic amino acid N-acyltransferase
KEGG ortholog K29111
Symbol: trzA
EC: 2.3.1.339
